Very-Long-Chain-3-Hydroxyacyl-CoAs (cpd28324) in ModelSEED biochemistry

formula C44H75N7O18P3RS, charge -4; SMILES *CCCCCCCCCCCCCCCCCCCC[C@@H](O)CC(=O)SCCNC(=O)CCNC(=O)[C@H](O)C(C)(C)COP(=O)([O-])OP(=O)([O-])OC[C@H]1O[C@@H](n2cnc3c(N)ncnc32)[C@H](O)[C@@H]1OP(=O)([O-])[O-]

Synonyms: a very-long-chain (3R)-3-hydroxyacyl-CoA

MetaCyc Very-Long-Chain-3-Hydroxyacyl-CoAs

Consumed in:
- Very-Long-Chain-3-Hydroxyacyl-CoAs <=> H2O + Very-Long-Chain-Trans-23-Dehydroacyl-CoA (rxn22097, EC 4.2.1.-)
- NADP + Very-Long-Chain-3-Hydroxyacyl-CoAs <=> NADPH + H+ + Very-Long-Chain-oxoacyl-CoAs (rxn24388, EC 1.1.1.-)